RHEA:88431: propanoyl-CoA + L-tryptophan = N-(propanoyl)-L-tryptophan + CoA + H(+)

Left side:
- propanoyl-CoA [propionyl-CoA(4−)]: CHEBI:57392; formula C24H36N7O17P3S, charge -4; SMILES CCC(=O)SCCNC(=O)CCNC(=O)[C@H](O)C(C)(C)COP(=O)([O-])OP(=O)([O-])OC[C@H]1O[C@@H](n2cnc3c(N)ncnc32)[C@H](O)[C@@H]1OP(=O)([O-])[O-]
- L-tryptophan [L-tryptophan zwitterion]: CHEBI:57912; formula C11H12N2O2, charge 0; SMILES [NH3+][C@@H](Cc1c[nH]c2ccccc12)C(=O)[O-]
Right side:
- N-(propanoyl)-L-tryptophan [N-(propanoyl)-L-tryptophan(1-)]: CHEBI:747647; formula C14H15N2O3, charge -1
- CoA [coenzyme A(4−)]: CHEBI:57287; formula C21H32N7O16P3S, charge -4; SMILES CC(C)(COP(=O)([O-])OP(=O)([O-])OC[C@H]1O[C@@H](n2cnc3c(N)ncnc32)[C@H](O)[C@@H]1OP(=O)([O-])[O-])[C@@H](O)C(=O)NCCC(=O)NCCS
- H(+) [hydron]: CHEBI:15378; formula H, charge 1; SMILES [H+]
Status: approved, chemically balanced.
Specific form of: a fatty acyl-CoA + L-tryptophan = an N-(fatty acyl)-L-tryptophan + CoA + H(+) (RHEA:88243)

Literature: PMID:41429352
